Plekhf1 (MGI:MGI:1919537)
GO-CAM causal activity model. Organism: Mus musculus.

Annotated activities:
- Plekhf1 acts causally upstream of or within positive regulation of intrinsic apoptotic signaling pathway [direct assay: PMID 16188880]
- Plekhf1 acts causally upstream of or within regulation of mitochondrial membrane permeability [sequence orthology: PMID 16188880]
Other statements:
- Plekhf1 (located in lysosome) [direct assay: PMID 16188880]